Pathway: pyrroloquinoline quinone biosynthesis
Organism: Pseudomonas entomophila (strain DSM 28517 / CCUG 61470 / CECT 7985 / L48)

Class: Cofactor biosynthesis

Member: Coenzyme PQQ synthesis protein A, gene pqqA (PSEEN0398), UniProt Q1IG45
  Function: Required for coenzyme pyrroloquinoline quinone (PQQ) biosynthesis. PQQ is probably formed by cross-linking a specific glutamate to a specific tyrosine residue and excising these residues from the peptide.
  Evidence for the pathway: by sequence model
Member: Coenzyme PQQ synthesis protein B, gene pqqB (PSEEN0397), UniProt Q1IG46
  Function: May be involved in the transport of PQQ or its precursor to the periplasm.
  Evidence for the pathway: by sequence model
Member: Pyrroloquinoline-quinone synthase, gene pqqC (PSEEN0396), UniProt Q1IG47, EC 1.3.3.11
  6-(2-amino-2-carboxyethyl)-7,8-dioxo-1,2,3,4,7,8-hexahydroquinoline-2,4-dicarboxylate + 3 O2 = pyrroloquinoline quinone + 2 H2O2 + 2 H2O + H(+) [RHEA:10692]
  Function: Ring cyclization and eight-electron oxidation of 3a-(2-amino-2-carboxyethyl)-4,5-dioxo-4,5,6,7,8,9-hexahydroquinoline-7,9-dicarboxylic-acid to PQQ.
  Evidence for the pathway: by sequence model
Member: PqqA binding protein, gene pqqD (PSEEN0395), UniProt Q1IG48
  Function: Functions as a PqqA binding protein and presents PqqA to PqqE, in the pyrroloquinoline quinone (PQQ) biosynthetic pathway.
  Evidence for the pathway: by sequence model
